A KEGG ortholog group

Name of this ortholog: small nucleolar RNA SNORD50
KEGG ortholog K26305
Symbol: SNORD50, U50

## Genes in model organisms
* Homo sapiens (human): 124900891, 124903099, SNORD50A, SNORD50B
* Mus musculus (house mouse): Snord50b, Snord50a
* Rattus norvegicus (rat): 120094450, 120096381
